Urea degradation in Yersinia rohdei

Class: Nitrogen metabolism

Sub-pathway: CO(2) and NH(3) from urea (urease route)
Step 1 of 1: Urease subunit gamma, gene ureA, UniProt Q6UR35, EC 3.5.1.5
  urea + 2 H2O + H(+) = hydrogencarbonate + 2 NH4(+) [RHEA:20557]
  Location: Cytoplasm
  Evidence for the pathway: by sequence model
